Biosynthetic pathway of 3 and related shunt products
Comparative Characterization of Fungal Anthracenone and Naphthacenedione Biosynthetic Pathways Reveals an α-Hydroxylation-Dependent Claisen-Like Cyclization Catalyzed by a Dimanganese Thioesterase. Yanran Li, et al. J Am Chem Soc. ;133(39):15773-15785. PMC3183131, SF2
